MNXR183437: dammarenediol-II,NADPH:O2 oxidoreductase (12beta-hydroxylating)

Reaction: H(+) + dammarenediol-II + O2 + NADPH = NADP(+) + (20S)-protopanaxadiol + H2O
Mass and charge balanced.
Compounds:
- H(+) (MNXM1; mnx:PROTON), H, charge 1, SMILES [H+]
- dammarenediol-II (MNXM4560; chebi:62416), C30H52O2, charge 0, SMILES CC(C)=CCC[C@](C)(O)[C@H]1CC[C@]2(C)[C@@H]1CC[C@@H]1[C@@]3(C)CC[C@H](O)C(C)(C)[C@@H]3CC[C@]12C
- O2 (MNXM735438; chebi:15379), O2, charge 0, SMILES O=O
- NADPH (MNXM738702; chebi:57783), C21H26N7O17P3, charge -4, SMILES NC(=O)C1=CN([C@@H]2O[C@H](COP(=O)([O-])OP(=O)([O-])OC[C@H]3O[C@@H](N4C=NC5=C4N=CN=C5N)[C@H](OP(=O)([O-])[O-])[C@@H]3O)[C@@H](O)[C@H]2O)C=CC1
- NADP(+) (MNXM5; chebi:58349), C21H25N7O17P3, charge -3, SMILES NC(=O)C1=CC=C[N+]([C@@H]2O[C@H](COP(=O)([O-])OP(=O)([O-])OC[C@H]3O[C@@H](N4C=NC5=C4N=CN=C5N)[C@H](OP(=O)([O-])[O-])[C@@H]3O)[C@@H](O)[C@H]2O)=C1
- (20S)-protopanaxadiol (MNXM727267; chebi:75950), C30H52O3, charge 0, SMILES CC(C)=CCC[C@](C)(O)[C@H]1CC[C@]2(C)[C@@H]1[C@H](O)C[C@@H]1[C@@]3(C)CC[C@H](O)C(C)(C)[C@@H]3CC[C@]12C
- H2O (WATER; mnx:WATER), H2O, charge 0, SMILES [H]O[H]
EC numbers: 1.14.13.183 (Transferred entry: 1.14.14.120)

The same reaction in each source database:
- ModelSEED rxn40311 (dammarenediol-II,NADPH:O2 oxidoreductase (12beta-hydroxylating)): NADPH + O2 + H+ + Dammarenediol II = H2O + NADP + Protopanaxadiol
